hot (ZFIN:ZDB-GENE-070117-2108)
Organism: Danio rerio
Type: Gene Ontology causal activity model

Annotated activities:
- ZDB-GENE-070117-2108 acts causally upstream of or within cartilage morphogenesis [mutant phenotype: PMID 9007254]